DPYD
Organism: Homo sapiens
Identifier: Q12882
Protein name: Dihydropyrimidine dehydrogenase [NADP(+)]

Regulation collected from pathway and interaction resources:
- SP1 (Transcription factor Sp1) activates DPYD [SPIKE; PMID 16806531]
- AR (Androgen receptor) regulates transcription of DPYD [HTRIdb; PMID 20610535]
- CLOCK (Circadian locomoter output cycles protein kaput) induces transcription of DPYD [SIGNOR; PMID 17699798]
- FOXP3 (Forkhead box protein P3) regulates transcription of DPYD [HTRIdb; PMID 20554955]
- hsa-miR-27a targets the mRNA of DPYD [miRTarBase; PMID 24401318]
- hsa-miR-27b targets the mRNA of DPYD [miRTarBase; PMID 24401318]
- Small molecules without a cited paper, each acts on DPYD: 10113978, 3385, 5386, 60953, 86267612 [CancerDrugsDB]

Intercellular roles and location: intracellular, receptor